# small-cell lung cancer

Organism: Homo sapiens
Source: PhosphoSitePlus disease-associated sites

Proteins with increased modification (1):
- CHEK2 (checkpoint kinase 2): T68-p increased; PMID 16705183
